Pathway figure: Multiscale barriers of the solid tumor microenvironment that collectively prevent effective anti-tumor immunity
Paper: The trinity of T cell engagement: navigating the molecular and clinical landscape of CAR-T, TILs, and TCEs in the war against cancer. Qiang Yang, et al. Front Immunol. 2026 Jun 01;17(NA). PMC13265500, F4
Text mining of the figure suggests these Homo sapiens genes: AHR, ICAM1, VCAM1

Caption: The multiscale barriers of the solid tumor microenvironment that collectively prevent effective anti-tumor immunity. The overall organization is concentric, moving from an outer stromal fortress of CAF-driven matrix, desmoplasia, and cross-linked collagen that causes high interstitial fluid pressure and immune cell exclusion, to an inner metabolic landscape of nutrient competition and signal suppression. Following infiltration, abnormal vasculature prevents T-cell exit and function through low adhesion due to low ICAM-1 and VCAM-1 expression, and the expression of death-inducing Fas ligand. The middle metabolic layers detail glucose competition from tumor cells and the Warburg effect, which leads to glucose depletion and deprives T-cells of energy, and multiple immunosuppressive metabolic pathways. Amino acid depletion involves Arginase-1 and IDO pathways degrading essential arginine and tryptophan and generating immunosuppressive kynurenine metabolites. Lactate acidosis is detailed with lactate accumulation and export via MCT leading to NFAT inhibition in T-cells. Purinergic immunosuppression involves the CD39/CD73 axis converting ATP to adenosine which binds to A2A receptors to increase cAMP signaling and drive exhaustion and a regulatory phenotype. The whole system culminates in the central core integrated effect where multiple immune inhibitory gradients overlap to produce advanced T-cell exhaustion and terminal differentiation characterized by reduced cytokine production and cytotoxic granule release and a functional collapse into immune paralysis
